# brassinosteroid resistant 1/2
KEGG ortholog K14503
Symbol: BZR1_2

Pathways:
  Plant hormone signal transduction (map04075)

Genes in model organisms:
  Arabidopsis thaliana (thale cress): BES1, BZR1, BEH1, BEH2
  Oryza sativa japonica (Japanese rice): BZR1

References:
  Zhao J et al. Two putative BIN2 substrates are nuclear components of brassinosteroid signaling. Plant Physiol 130:1221-9 (2002) doi:10.1104/pp.102.010918
  Yin Y et al. A new class of transcription factors mediates brassinosteroid-regulated gene expression in Arabidopsis. Cell 120:249-59 (2005) doi:10.1016/j.cell.2004.11.044
